Reaction: ATP + dUDP <-> ADP + dUTP (SABIO-RK)

Acanthamoeba polyphaga mimivirus: nucleoside-diphosphate kinase (EC 2.7.4.6), NDK (Q5UQL3). Source: The nucleoside diphosphate kinase from mimivirus: a peculiar affinity for deoxypyrimidine nucleotides (PMID 16957983).
  dUTP + ADP => dUDP + ATP; cofactor Mg2+; rate law Michaelis-Menten; recombinant; pH 7.5; concentration(ADP) 1.5e-05 M, Km(dUTP) 2.5e-05 M, concentration(unknown compound) 0.00065 mg/ml, concentration(Mg2+) 0.005 M
Saccharomyces cerevisiae: nucleoside-diphosphate kinase (EC 2.7.4.6), YNK1 (P36010). Source: Saccharomyces cerevisiae nucleoside-diphosphate kinase: purification, characterization, and substrate specificity (PMID 1659321).
  dUDP + ATP => dUTP + ADP; rate law Michaelis-Menten; pH 7.8, 37 °C; concentration(unknown compound) 5e-08 mg/ml, concentration(ATP) 0.002 to 0.005 M, Vmax 1.433e-10 mol/s, concentration(dUDP) 0.0001 to 0.0005 M, Vmax/Km(dUDP) 6.75 s^-1, Km(dUDP) 0.00053 M
Saccharomyces cerevisiae: nucleoside-diphosphate kinase (EC 2.7.4.6), YNK1 (P36010). Source: The nucleoside diphosphate kinase from mimivirus: a peculiar affinity for deoxypyrimidine nucleotides (PMID 16957983).
  ADP + dUTP => dUDP + ATP; cofactor Mg2+; rate law Michaelis-Menten; pH 7.5; concentration(Mg2+) 0.005 M, Vmax 1.5e-06 M s^-1, concentration(unknown compound) 0.00065 mg/ml, concentration(ADP) 1.5e-05 M, Km(dUTP) 0.00013 M